Kinetic measurements of one enzymatic reaction
Arabidopsis thaliana: procollagen-proline dioxygenase (EC 1.14.11.2), P4H1 (Q9ZW86). Source: Cloning and characterization of a low molecular weight prolyl 4-hydroxylase from Arabidopsis thaliana. Effective hydroxylation of proline-rich, collagen-like, and hypoxia-inducible transcription factor alpha-like peptides (PMID 11976332).
  forward direction; cofactor L-Ascorbate, Fe2+; recombinant; pH 7.8, 30 °C; concentration(L-Ascorbate) 0.001 M, Km((Pro-Ala-Gly)5) 0.00028 M, concentration(2-Oxoglutarate) 0.0001 M, concentration(Fe2+) 5e-05 M

Reaction: O2 + 2-Oxoglutarate + (Pro-Ala-Gly)5 <-> CO2 + Succinate + (4-hydroxy-Pro-Ala-Gly)5 (SABIO-RK)